Organism: Homo sapiens

Steps (the source gives no order; links and order are inferred where one step's product is used by another), forming a cycle whose starting point here is arbitrary:

1.
Reaction: RelA -> RelA {N-acetylated L-lysine}
Takes place in: nucleus
Catalysed by: Cbp/p300 | TNF-alpha/TNFR1A
Where:
  Cbp/p300 = any of p300 (EP300), CBP (CREBBP)
  TNF-alpha/TNFR1A = complex of TNFR1A (TNFRSF1A), TNF-alpha
Evidence (PubMed): 11533489
Leads to: step 2

2.
Reaction: RelA {N-acetylated L-lysine} -> RelA
Takes place in: nucleus
Catalysed by: HDAC3
Leads to: step 3, step 1

3. Complex assembly
Reaction: NF kappa B1 p50 (NFKB1) {O-phospho-L-serine} + RelA [nucleus] -> NF kappa B1 p50/RelA {active, form 4} [cytoplasm]
Where:
  NF kappa B1 p50/RelA {active, form 4} = complex of NF kappa B1 p50 (NFKB1) {O-phospho-L-serine}, RelA
Leads to: step 4

4. Complex assembly
Reaction: I kappa B alpha (NFKBIA) + NF kappa B1 p50/RelA {active, form 4} + HDAC3 -> NF kappa B1 p50/RelA/I kappa B alpha {active, form 2} + I kappa B alpha/HDAC3
Takes place in: cytoplasm
Where:
  NF kappa B1 p50/RelA/I kappa B alpha {active, form 2} = complex of RelA, NF kappa B1 p50 (NFKB1) {O-phospho-L-serine}, I kappa B alpha (NFKBIA) {O-phospho-L-serine at 32, O-phospho-L-serine at 36}
  I kappa B alpha/HDAC3 = complex of HDAC3, I kappa B alpha (NFKBIA)
Leads to: step 5

5. Complex assembly
Reaction: NF kappa B/RelA/I kappa B alpha {active} + I kappa B alpha/HDAC3 -> NF kappa B/RelA {active, form 2} + I kappa B alpha (NFKBIA) {inactive, ubiquitinylated lysine at 21, ubiquitinylated lysine at 22, O-phospho-L-serine at 32, O-phospho-L-serine at 36} + HDAC3
Takes place in: cytoplasm
Catalysed by: TNF-alpha/TNFR1A | beta TrCP1/SCF ubiquitin ligase complex
Where:
  NF kappa B/RelA/I kappa B alpha {active} = complex of NF kappa B (NFKB1) {inactive}, RelA, I kappa B alpha (NFKBIA) {O-phospho-L-serine at 32, O-phospho-L-serine at 36}
  NF kappa B/RelA {active, form 2} = complex of RelA, NF kappa B (NFKB1)
  beta TrCP1/SCF ubiquitin ligase complex = complex of SCF ubiquitin ligase complex, beta TrCP1 (BTRC)
Leads to: step 4, step 6, proteasomal ubiquitin-dependent protein catabolic process

6. Transport
Reaction: HDAC3 [cytoplasm] -> HDAC3 [nucleus]
Catalysed by: TNF-alpha/TNFR1A
Leads to: step 9, step 30, step 7, step 10, step 2, step 11, step 12

7. Complex assembly
Reaction: HDAC3 [nucleus] + SMRT (N-CoR2) (NCOR2) -> HDAC3/SMRT (N-CoR2) [nucleus]
Where:
  HDAC3/SMRT (N-CoR2) = complex of SMRT (N-CoR2) (NCOR2), HDAC3
Leads to: step 8

8.
Reaction: PPARG -> PPARG {inactive}
Takes place in: nucleus
Catalysed by: HDAC3/SMRT (N-CoR2) | TNF-alpha/TNFR1A
Evidence (PubMed): 16371367

9. Complex assembly
Reaction: HDAC3 + GATA1 -> GATA1/HDAC3
Takes place in: nucleus
Where:
  GATA1/HDAC3 = complex of GATA1, HDAC3

10. Complex assembly
Reaction: YY1 + HDAC3 -> YY1/HDAC3
Takes place in: nucleus
Where:
  YY1/HDAC3 = complex of YY1, HDAC3
Evidence (PubMed): 9346952

11. Complex assembly
Reaction: HDAC3 + TR2 (NR2C1) -> HDAC3/TR2 {inactive}
Takes place in: nucleus
Where:
  HDAC3/TR2 {inactive} = complex of TR2 (NR2C1), HDAC3
Evidence (PubMed): 14521922

12. Complex assembly
Reaction: HDAC3 + GATA2 -> GATA2/HDAC3
Takes place in: nucleus
Where:
  GATA2/HDAC3 = complex of HDAC3, GATA2

13. Complex assembly
Reaction: RBBP7 + HDAC1 + RBBP4 + HDAC2 -> HDAC complex
Takes place in: nucleus
Where:
  HDAC complex = complex of HDAC1, RBBP4, HDAC2, RBBP7
Leads to: step 16, step 22, step 18, step 14

14. Complex assembly
Reaction: MBD2 + CHD3 + MBD3 + MTA2 + HDAC complex + p66 alpha (GATAD2A) + CHD4 + p66 beta (GATAD2B) -> NuRD Complex
Takes place in: nucleus
Where:
  NuRD Complex = complex of HDAC1, MTA2, MBD2, CHD4, RBBP4, MBD3, CHD3, HDAC2, RBBP7, p66 beta (GATAD2B), p66 alpha (GATAD2A)
Evidence (PubMed): 16428440
Leads to: step 15

15.
Reaction: NuRD Complex + MBD3L2 -> MBD2 + NuRD/MBD3/MBD3L2 Complex
Takes place in: nucleus
Where:
  NuRD/MBD3/MBD3L2 Complex = complex of HDAC1, MTA2, MBD3L2, CHD4, RBBP4, MBD3, CHD3, HDAC2, RBBP7, p66 beta (GATAD2B), p66 alpha (GATAD2A)
Evidence (PubMed): 15701600
Leads to: step 16, step 14

16. Complex assembly
Reaction: MBD2 + CHD3 + MTA2 + HDAC complex + p66 alpha (GATAD2A) + CHD4 + p66 beta (GATAD2B) -> NuRD/MBD2 Complex (MeCP1)
Takes place in: nucleus
Where:
  NuRD/MBD2 Complex (MeCP1) = complex of HDAC1, MTA2, MBD2, CHD4, RBBP4, CHD3, HDAC2, RBBP7, p66 beta (GATAD2B), p66 alpha (GATAD2A)
Evidence (PubMed): 16428440
Leads to: step 17

17. Complex assembly
Reaction: NuRD/MBD2 Complex (MeCP1) + PRMT5 Complex -> NuRD/MBD2/PRMT5 Complex
Takes place in: nucleus
Where:
  PRMT5 Complex = complex of MEP50 (WDR77), PRMT5
  NuRD/MBD2/PRMT5 Complex = complex of HDAC1, MTA2, PRMT5/MEP50, CHD4, RBBP4, CHD3, HDAC2, RBBP7, MBD2 {methylated L-arginine}, p66 beta (GATAD2B), p66 alpha (GATAD2A)
Leads to: histone deacetylation

18. Complex assembly
Reaction: SAP30 + SAP18 + SIN3a + HDAC complex + SIN3b -> SIN3/HDAC complex {form 2}
Takes place in: nucleus
Where:
  SIN3/HDAC complex {form 2} = complex of HDAC1, SAP30, SIN3b, RBBP4, SAP18, SIN3a, HDAC2, RBBP7
Evidence (PubMed): 9651585, 9150135
Leads to: step 19, step 20, step 21

19. Complex assembly
Reaction: SIN3/HDAC complex {form 2} + Mad/Max -> SIN3/HDAC complex/Mad/Max
Takes place in: nucleus
Where:
  Mad/Max = complex of Mad (MXD1), Max
  SIN3/HDAC complex/Mad/Max = complex of HDAC1, Mad (MXD1), SAP30, SIN3b, RBBP4, Max, SIN3a, SAP18, HDAC2, RBBP7
Evidence (PubMed): 9197243, 9150134
Leads to: negative regulation of cell growth

20. Complex assembly
Reaction: NCOR1 + SIN3/HDAC complex {form 2} -> SIN3/HDAC complex/NCoR1
Takes place in: nucleus
Where:
  SIN3/HDAC complex/NCoR1 = complex of HDAC1, NCOR1, SAP30, SIN3b, RBBP4, SIN3a, SAP18, HDAC2, RBBP7
Evidence (PubMed): 9139820

21. Complex assembly
Reaction: SIN3/HDAC complex {form 2} -> HDAC complex {inactive} + SIN3 complex {inactive}
Takes place in: nucleus
Where:
  HDAC complex {inactive} = complex of HDAC1 {O-phospho-L-serine}, RBBP4, RBBP7, HDAC2 {inactive, O-phospho-L-serine}
  SIN3 complex {inactive} = complex of SAP30, SIN3b, SIN3a {O-phospho-L-serine}, SAP18

22. Complex assembly
Reaction: CHD3 + MBD3 + MTA2 + HDAC complex + p66 alpha (GATAD2A) + CHD4 + p66 beta (GATAD2B) -> NuRD/MBD3 Complex
Takes place in: nucleus
Where:
  NuRD/MBD3 Complex = complex of HDAC1, MTA2, CHD4, RBBP4, MBD3, CHD3, HDAC2, RBBP7, p66 beta (GATAD2B), p66 alpha (GATAD2A)
Evidence (PubMed): 12183469, 10444591, 9804427, 9326634, 9885572
Leads to: step 38

23.
Reaction: YY1 -> YY1 {active, N-acetylated L-lysine}
Takes place in: nucleus
Catalysed by: Cbp/p300 | PCAF (KAT2B)
Evidence (PubMed): 11486036
Leads to: step 24, step 26

24. Complex assembly
Reaction: HDAC2 + YY1 {active, N-acetylated L-lysine} -> YY1/HDAC2
Takes place in: nucleus
Where:
  YY1/HDAC2 = complex of YY1 {N-acetylated L-lysine}, HDAC2
Leads to: step 25

25. Complex assembly
Reaction: YY1/HDAC2 -> HDAC2 {inactive, O-phospho-L-serine} + YY1 {active, N-acetylated L-lysine}
Takes place in: nucleus
Leads to: step 24, step 26

26. Complex assembly
Reaction: HDAC1 + YY1 {active, N-acetylated L-lysine} -> YY1/HDAC1
Takes place in: nucleus
Where:
  YY1/HDAC1 = complex of HDAC1, YY1 {N-acetylated L-lysine}
Leads to: step 27

27. Complex assembly
Reaction: YY1/HDAC1 -> HDAC1 {inactive, O-phospho-L-serine} + YY1 {active, N-acetylated L-lysine}
Takes place in: nucleus
Evidence (PubMed): 11919195
Leads to: step 24, step 26

28.
Reaction: STAT3 -> STAT3 {N-acetylated L-lysine at 685}
Takes place in: nucleus
Catalysed by: Cbp/p300
Leads to: step 29

29. Complex assembly
Reaction: 2 STAT3 {N-acetylated L-lysine at 685} -> STAT3 (dimer non-phopshorylated) {active}
Takes place in: nucleus
Where:
  STAT3 (dimer non-phopshorylated) {active} = complex of 2 STAT3 {N-acetylated L-lysine at 685}
Evidence (PubMed): 15653507
Leads to: step 30

30. Complex assembly
Reaction: HDAC3 + STAT3 (dimer non-phopshorylated) {active} -> STAT3 (dimer non-phopshorylated)/HDAC3 {active}
Takes place in: nucleus
Where:
  STAT3 (dimer non-phopshorylated)/HDAC3 {active} = complex of HDAC3, 2 STAT3 {N-acetylated L-lysine at 685}
Evidence (PubMed): 15653507

31. Complex assembly
Reaction: HDAC1 + Ran/GTP/Exportin 1 -> Ran/GTP/Exportin 1/HDAC1
Takes place in: nucleus
Where:
  Ran/GTP/Exportin 1 = complex of Exportin 1 (XPO1), Ran, GTP
  Ran/GTP/Exportin 1/HDAC1 = complex of HDAC1, Exportin 1 (XPO1), Ran, GTP
Leads to: step 32

32. Transport
Reaction: Ran/GTP/Exportin 1/HDAC1 [nucleus] -> Ran/GTP/Exportin 1/HDAC1 [cytoplasm]
Catalysed by: NPC
Where:
  NPC = complex of NUP210, RanBP2, NUP153, NUP214, NUP62
Leads to: step 33

33. Complex assembly
Reaction: SUMO1 + Ran/GTP/Exportin 1/HDAC1 -> Ran/GTP/Exportin 1 + SUMO1/HDAC1
Takes place in: cytoplasm
Catalysed by: NPC/RanGAP1/SUMO1/Ubc9
Inhibited by: Gam1
Where:
  SUMO1/HDAC1 = complex of HDAC1, SUMO1
  NPC/RanGAP1/SUMO1/Ubc9 = complex of NUP210, SUMO1, RanBP2, RanGAP1, NUP153, Ubc9 (UBE2I), NUP214, NUP62
Evidence (PubMed): 12393750, 11960997

34. Complex assembly
Reaction: HDAC1 + Smad7 {active, N-acetylated L-lysine} -> HDAC1/Smad7 {form 2}
Takes place in: nucleus
Where:
  HDAC1/Smad7 {form 2} = complex of HDAC1, Smad7 {inactive}
Evidence (PubMed): 15831498
Leads to: step 35

35.
Reaction: HDAC1/Smad7 {form 2} -> HDAC1/Smad7 {form 1}
Takes place in: nucleus
Catalysed by: SMURF1
Where:
  HDAC1/Smad7 {form 1} = complex of HDAC1, Smad7 {inactive, ubiquitinylated lysine}
Evidence (PubMed): 12408818, 11278251
Leads to: ubiquitin-dependent protein catabolic process

36. Complex assembly
Reaction: HDAC8 + hEST1B (SMG5) -> HDAC8/hEST1B
Takes place in: nucleus
Catalysed by: PKA (PRKACA) {active, O-phospho-L-serine at 10}
Where:
  HDAC8/hEST1B = complex of HDAC8 {inactive, O-phospho-L-serine at 39}, hEST1B (SMG5)
Evidence (PubMed): 16809764, 14701748
Leads to: nuclear export

37. Complex assembly
Reaction: Fog1 (ZFPM1) + GATA1 -> GATA1/Fog1
Takes place in: nucleus
Where:
  GATA1/Fog1 = complex of GATA1, Fog1 (ZFPM1)
Leads to: step 38

38. Complex assembly
Reaction: GATA1/Fog1 + NuRD/MBD3 Complex -> NuRD/MBD3 Complex/GATA1/Fog1
Takes place in: nucleus
Where:
  NuRD/MBD3 Complex/GATA1/Fog1 = complex of HDAC1, MTA2, GATA1, CHD4, RBBP4, MBD3, CHD3, HDAC2, RBBP7, p66 beta (GATAD2B), Fog1 (ZFPM1), p66 alpha (GATAD2A)
Evidence (PubMed): 15920471, 15920470

39.
Reaction: Histones -> Histones {inactive}
Takes place in: nucleus
Catalysed by: HDAC Class I
Where:
  Histones = complex of 2 H3 (H3C15), 2 H2B, 2 H2A, 2 H4 (H4C1)
  Histones {inactive} = complex of 2 H2B, 2 H4 (H4C1), 2 H2A, 2 H3 (H3C15)
  HDAC Class I = any of HDAC3, HDAC1, HDAC8, HDAC2
Leads to: positive regulation of chromatin silencing

40. Complex assembly
Reaction: YY1 + LSF (TFCP2) -> YY1/LSF
Takes place in: nucleus
Where:
  YY1/LSF = complex of YY1, LSF (TFCP2)
Leads to: step 41

41. Complex assembly
Reaction: HDAC1 + YY1/LSF -> YY1/LSF/HDAC1
Takes place in: nucleus
Where:
  YY1/LSF/HDAC1 = complex of HDAC1, YY1, LSF (TFCP2)
Evidence (PubMed): 10888618

42. Complex assembly
Reaction: FKBP25 (FKBP3) + HDAC1 + HDAC2 -> FKBP25/HDAC1/HDAC2
Takes place in: nucleus
Where:
  FKBP25/HDAC1/HDAC2 = complex of HDAC1, FKBP25 (FKBP3), HDAC2
Evidence (PubMed): 11532945

43. Complex assembly
Reaction: HDAC1 + GATA1 -> GATA1/HDAC1
Takes place in: nucleus
Where:
  GATA1/HDAC1 = complex of HDAC1, GATA1

44. Transport
Reaction: NF kappa B/RelA {active, form 1} [cytoplasm] -> NF kappa B/RelA {active, form 1} [nucleus]
Where:
  NF kappa B/RelA {active, form 1} = complex of RelA, NF kappa B (NFKB1) {O-phospho-L-serine}

45.
Inputs: HDAC Class II
Where:
  HDAC Class II = any of HDAC9, HDAC7a, HDAC5, HDAC6, HDAC10, HDAC11, HDAC4

46. Complex assembly
Reaction: I kappa B alpha (NFKBIA) + HDAC1 -> I kappa B alpha/HDAC1
Takes place in: nucleus
Where:
  I kappa B alpha/HDAC1 = complex of HDAC1, I kappa B alpha (NFKBIA)
Evidence (PubMed): 12972430

47.
Reaction: PPARG -> PPARG {inactive}
Takes place in: nucleus
Catalysed by: NCOR1 | TNF-alpha/TNFR1A

48.
Inputs: HDAC Class III (SIRT proteins)
Where:
  HDAC Class III (SIRT proteins) = any of SIRT2, SIRT1, SIRT6, SIRT3, SIRT5, SIRT4, SIRT7

49. Complex assembly
Reaction: YY1 + SAP30 + HDAC1 -> YY1/SAP30/HDAC1
Takes place in: nucleus
Where:
  YY1/SAP30/HDAC1 = complex of HDAC1, SAP30, YY1
Evidence (PubMed): 12788099

Members (74): BTRC, CHD3, CHD4, CREBBP, EP300, FKBP3, GATA1, GATA2, GATAD2A, GATAD2B, H2AC20, H2BC21, H3C15, H4C1, HDAC1, HDAC10, HDAC11, HDAC2, HDAC3, HDAC4, HDAC5, HDAC6, HDAC7, HDAC8, HDAC9, KAT2B, MAX, MBD2, MBD3, MBD3L2, MTA2, MXD1, NCOR1, NCOR2, NFKB1, NFKBIA, NR2C1, NUP153, NUP210, NUP214, NUP62, PPARG, PRKACA, PRMT5, RAN, RANBP2, RANGAP1, RBBP4, RBBP7, RELA, SAP18, SAP30, SIN3A, SIN3B, SIRT1, SIRT2, SIRT3, SIRT4, SIRT5, SIRT6, SIRT7, SMAD7, SMG5, SMURF1, STAT3, SUMO1, TFCP2, TNF, TNFRSF1A, UBE2I, WDR77, XPO1, YY1, ZFPM1

Pathway: Signaling events mediated by HDAC Class I
NCI-Nature Pathway Interaction Database hdac_classi_pathway

Outcomes:
- positive regulation of chromatin silencing: positive regulators: Histones {inactive}
- ubiquitin-dependent protein catabolic process: positive regulators: HDAC1/Smad7 {form 1}
- proteasomal ubiquitin-dependent protein catabolic process: positive regulators: I kappa B alpha (NFKBIA) {inactive, ubiquitinylated lysine at 21, ubiquitinylated lysine at 22, O-phospho-L-serine at 32, O-phospho-L-serine at 36}
- negative regulation of cell growth: positive regulators: SIN3/HDAC complex/Mad/Max
- nuclear export: inhibited by: HDAC8/hEST1B
- histone deacetylation: positive regulators: NuRD/MBD2/PRMT5 Complex